Adenylate kinase isoenzyme 1 (gene AK1, UniProt P00568, HMDBP00562, locus 9q34.1); also called AK 1, ATP-AMP transphosphorylase 1, Myokinase

Organism: Homo sapiens
Type: enzyme
EC: 2.7.4.3, 2.7.4.4, 2.7.4.6
Location: Cytoplasm
General function: Involved in ATP binding
Specific function: Catalyzes the reversible transfer of the terminal phosphate group between ATP and AMP. Small ubiquitous enzyme involved in energy metabolism and nucleotide synthesis that is essential for maintenance and cell growth.
Domains: ADK (PF00406)

Reactions
Adenosine triphosphate + Adenosine monophosphate = ADP (experimental data; R00127)
reaction R01547 (experimental data)

Associated metabolites
Adenosine monophosphate; Adenosine triphosphate; Deoxyadenosine monophosphate; ADP; dADP

Pathways
Adefovir Dipivoxil Metabolism Pathway (SMP00629); Adenine phosphoribosyltransferase deficiency (APRT) (SMP00535); Adenosine Deaminase Deficiency (SMP00144); Adenylosuccinate Lyase Deficiency (SMP00167); AICA-Ribosiduria (SMP00168); Azathioprine Action Pathway (SMP00427); Gout or Kelley-Seegmiller Syndrome (SMP00365); Lesch-Nyhan Syndrome (LNS) (SMP00364); Mercaptopurine Action Pathway (SMP00428); Mitochondrial DNA depletion syndrome (SMP00536); Molybdenum Cofactor Deficiency (SMP00203); Myoadenylate deaminase deficiency (SMP00537); Purine metabolism (map00230); Purine metabolism (map00230); Purine Nucleoside Phosphorylase Deficiency (SMP00210); Tenofovir Metabolism Pathway (SMP00630); Thioguanine Action Pathway (SMP00430); Xanthine Dehydrogenase Deficiency (Xanthinuria) (SMP00220); Xanthinuria type I (SMP00512); Xanthinuria type II (SMP00513)

Gene Ontology
Biological process: cell cycle arrest; ATP metabolic process; nucleobase-containing small molecule interconversion
Cellular component: cytosol; plasma membrane
Component: cytoplasm; intracellular part; cell part
Function: binding; adenylate kinase activity; nucleobase, nucleoside, nucleotide kinase activity; atp binding; adenyl ribonucleotide binding; adenyl nucleotide binding; purine nucleoside binding; nucleoside binding; kinase activity; transferase activity, transferring phosphorus-containing groups; transferase activity; phosphotransferase activity, phosphate group as acceptor; catalytic activity
Molecular function: ATP binding; adenylate kinase activity
Process: purine nucleotide metabolic process; metabolic process; nitrogen compound metabolic process; cellular nitrogen compound metabolic process; nucleobase, nucleoside, nucleotide and nucleic acid metabolic process; nucleobase, nucleoside and nucleotide metabolic process; nucleoside phosphate metabolic process; nucleotide metabolic process; purine nucleoside triphosphate metabolic process; purine ribonucleoside triphosphate metabolic process; atp metabolic process

References
PMID 15489334, PMID 183954, PMID 2542324, PMID 9432020, PMID 12649162